2,6-Dichlorophenol + Oxygen + NADH + H+ <=> 2,6-Dichlorohydroquinone + NAD+ + H2O
KEGG reaction R05448

## Equation
2,6-Dichlorophenol + Oxygen + NADH + H+ <=> 2,6-Dichlorohydroquinone + NAD+ + H2O

## Compounds
* H2O (C00001, H2O)
* NAD+ (C00003, C21H28N7O14P2)
* NADH (C00004, C21H29N7O14P2)
* Oxygen (C00007, O2)
* H+ (C00080, H)
* 2,6-Dichlorophenol (C07096, C6H4Cl2O)
* 2,6-Dichlorohydroquinone (C07097, C6H4Cl2O2)

## Substrate-product pairs
* NAD+ / NADH (RC00001)
* 2,6-Dichlorophenol / 2,6-Dichlorohydroquinone (RC00490)

## Pathways
* Chlorocyclohexane and chlorobenzene degradation (map00361)
* Microbial metabolism in diverse environments (map01120)
* Degradation of aromatic compounds (map01220)

## Enzymes
* (EC 1.14.13.-)

## Comment
* chlorophenol 4-monooxygenase
